RHEA:53408: monocyclic monoterpene ketone monooxygenase

Enzyme classification: EC 1.14.13.105, monocyclic monoterpene ketone monooxygenase
Equation: (1S,4R)-1-hydroxylimonen-2-one + NADPH + O2 + H(+) = (4R,7R)-7-hydroxy-4-isopropenyl-7-methyloxepan-2-one + NADP(+) + H2O
Left side:
- (1S,4R)-1-hydroxylimonen-2-one: CHEBI:38249; formula C10H16O2, charge 0; SMILES C=C(C)[C@@H]1CC[C@](C)(O)C(=O)C1
- NADPH [NADPH(4−)]: CHEBI:57783; formula C21H26N7O17P3, charge -4; SMILES NC(=O)C1=CN([C@@H]2O[C@H](COP(=O)([O-])OP(=O)([O-])OC[C@H]3O[C@@H](n4cnc5c(N)ncnc54)[C@H](OP(=O)([O-])[O-])[C@@H]3O)[C@@H](O)[C@H]2O)C=CC1
- O2 [dioxygen]: CHEBI:15379; formula O2, charge 0; SMILES O=O
- H(+) [hydron]: CHEBI:15378; formula H, charge 1; SMILES [H+]
Right side:
- (4R,7R)-7-hydroxy-4-isopropenyl-7-methyloxepan-2-one: CHEBI:138597; formula C10H16O3, charge 0; SMILES C=C(C)[C@@H]1CC[C@](C)(O)OC(=O)C1
- NADP(+) [NADP(3−)]: CHEBI:58349; formula C21H25N7O17P3, charge -3; SMILES NC(=O)c1ccc[n+]([C@@H]2O[C@H](COP(=O)([O-])OP(=O)([O-])OC[C@H]3O[C@@H](n4cnc5c(N)ncnc54)[C@H](OP(=O)([O-])[O-])[C@@H]3O)[C@@H](O)[C@H]2O)c1
- H2O [water]: CHEBI:15377; formula H2O, charge 0; SMILES O
Reaction SMILES (left to right): C=C(C)[C@@H]1CC[C@](C)(O)C(=O)C1.NC(=O)C1=CN([C@@H]2O[C@H](COP(=O)([O-])OP(=O)([O-])OC[C@H]3O[C@@H](N4C=NC5=C4N=CN=C5N)[C@H](OP(=O)([O-])[O-])[C@@H]3O)[C@@H](O)[C@H]2O)C=CC1.O=O.[H+]>>C=C(C)[C@@H]1CC[C@](C)(O)OC(=O)C1.NC(=O)C1=CC=C[N+]([C@@H]2O[C@H](COP(=O)([O-])OP(=O)([O-])OC[C@H]3O[C@@H](N4C=NC5=C4N=CN=C5N)[C@H](OP(=O)([O-])[O-])[C@@H]3O)[C@@H](O)[C@H]2O)=C1.[H]O[H]
Status: approved, chemically balanced.
Cross-references: MetaCyc RXN-9416; KEGG R06400
Comment: RHEA:53408 part of RHEA:55012
Specific form of: 1-hydroxylimonen-2-one + NADPH + O2 + H(+) = 7-hydroxy-4-isopropenyl-7-methyloxepan-2-one + NADP(+) + H2O (RHEA:52832)

Enzymes curated in Swiss-Prot (1 proteins, 1 organisms):
- Rhodococcus erythropolis (Arthrobacter picolinophilus): Monocyclic monoterpene ketone monooxygenase (P82679; physiological direction left-to-right; experimental; PMID:10769172)

Literature: PMID:10769172
